COL9A3 (collagen, type IX, alpha 3)
Signalling relations curated in SPIKE. Organism: Homo sapiens.

- Upstream: CREB1 activates (+) COL9A3 by transcription regulation. CREB1 TF target genes [Sherman 2010, PMID 20864035]
- Interacts with: COL2A1 (IP) [PMID 16189514]